Organism: Xylella fastidiosa (strain Temecula1 / ATCC 700964)

Sub-pathway: GMP from XMP (L-Gln route)
Step 1 of 1: GMP synthase [glutamine-hydrolyzing], gene guaA (PD_1447), UniProt Q87BK6, EC 6.3.5.2
  XMP + L-glutamine + ATP + H2O = GMP + L-glutamate + AMP + diphosphate + 2 H(+) [RHEA:11680]
  Evidence for the pathway: by sequence model

Pathway: GMP biosynthesis (purine metabolism) in Xylella fastidiosa (strain Temecula1 / ATCC 700964).
